Organism: Felis catus (Cat) (Felis silvestris catus)

Member: N-acetyllactosaminide alpha-1,3-galactosyltransferase, gene GGTA1, UniProt Q8HY56, EC 2.4.1.87
  a beta-D-galactosyl-(1->4)-N-acetyl-beta-D-glucosaminyl derivative + UDP-alpha-D-galactose = an alpha-D-galactosyl-(1->3)-beta-D-galactosyl-(1->4)-N-acetyl-beta-D-glucosaminyl derivative + UDP + H(+) [RHEA:13013]
  Cofactors: Mn(2+)
  Location: Golgi apparatus, Golgi stack membrane; Single-pass type II membrane protein
  Function: Synthesizes the galactose-alpha(1,3)-galactose group by catalyzing the transfer of a galactose residue, with an alpha-1,3 linkage, on terminal lactosaminide (Gal-beta-1,4-GlcNAc-R) disaccharide borne by a glycoprotein or a glycolipid. Preferentially glycosylates proteins, can synthesize galactose-alpha(1,3)-galactose on glycoproteins but cannot synthesize the glycolipid called isogloboside 3 (iGb3) (By similarity).
  Evidence for the pathway: by similarity

Pathway: protein glycosylation (protein modification) in Felis catus (Cat) (Felis silvestris catus).
